H3-5
Type: protein
Organism: Homo sapiens
Identifier: Q6NXT2
Protein name: Histone H3.3C

Curated causal relations that act on it:
- SIRT7 (NAD-dependent protein deacetylase sirtuin-7) up-regulates the activity of H3-5 by deacetylation at Lys38 (K-->P), Lys37 (TPSTCGVkPHRYRPG), Lys19 (TGGKAPRkQLATKAA).
  Evidence (PMID 30653310): Besides confirming the previously reported histone H3K18 deacylation activity, our results revealed that SIRT7 has an astonishingly high activity to catalyze deacylation of H3K36 and is also catalytically active to deacylate H3K37.
  Evidence (PMID 22722849): SIRT7 links H3K18 deacetylation to maintenance of oncogenic transformation. Genome-wide binding studies reveal that SIRT7 binds to promoters of a specific set of gene targets, where it deacetylates H3K18Ac and promotes transcriptional repression.
- KDM3A (Lysine-specific demethylase 3A) up-regulates the activity of H3-5 by demethylation at Lys10 (RTKQTARkSTGGKAP).
  Evidence (PMID 16603237; Homo sapiens): Using a biochemical assay coupled with chromatography, we have purified a JmjC domain-containing protein, JHDM2A, which specifically demethylates mono- and dimethyl-H3K9.
- SLBP (Histone RNA hairpin-binding protein) increases the expression of H3-5 by translation regulation.
  Evidence (PMID 19155325; Homo sapiens, U2-OS cell): Synthesis of mature histone mRNA requires only a single processing reaction: an endonucleolytic cleavage between a conserved stem-loop and a purine-rich downstream element to form the 3' end. The stem-loop binding protein (SLBP) is required for processing, and following processing, histone mRNA is transported to the cytoplasm, where SLBP participates in translation of the histone mRNA We used radiolabeled probes generated by PCR targeting the open reading frame (ORF) to detect histones H2A, H2B, H3, H4, and H1 and used 7SK snRNA as a loading control (Fig. 2A). The abundance of histone H2A, H2B, H3, and H4 mRNAs is reduced to 37% to 70% of control levels in the SLBP knockdown cells when compared to the C2 control.
- KAT2A (Histone acetyltransferase KAT2A) down-regulates the activity of H3-5 by acetylation at Lys10 (RTKQTARkSTGGKAP), Lys15 (ARKSTGGkAPRKQLA); acting in SAGA complex.
  Evidence (PMID 34811519; Homo sapiens; Acetlyation of H3 causes transcriptional activation, thus has an inhibitory role on H3): The HAT module within the SAGA and ADA complexes acetylates histone H3, mainly on residues K9 and K14.
- KAT2B (Histone acetyltransferase KAT2B) down-regulates the activity of H3-5 by acetylation at Lys10 (RTKQTARkSTGGKAP), Lys15 (ARKSTGGkAPRKQLA); acting in SAGA complex.
  Evidence (PMID 34811519; Homo sapiens; Acetlyation of H3 causes transcriptional activation, thus has an inhibitory role on H3): The HAT module within the SAGA and ADA complexes acetylates histone H3, mainly on residues K9 and K14.
- SAGA complex (complex: ATXN7, SUPT3H, TADA3, TAF5L, SUPT7L, TAF10, ATXN7L3, TAF1A, TAF12, TAF9, TAF2, TAF8, TADA2B, SUPT20H, KAT2A, KAT2B, TADA1, SGF29, ENY2, USP22, TRRAP, TAF6L) down-regulates the activity of H3-5 by acetylation at Lys10 (RTKQTARkSTGGKAP), Lys15 (ARKSTGGkAPRKQLA).
  Evidence (PMID 34811519; Homo sapiens; Acetlyation of H3 causes transcriptional activation, thus has an inhibitory role on H3): The HAT module within the SAGA and ADA complexes acetylates histone H3, mainly on residues K9 and K14.
- BAZ2B (Bromodomain adjacent to zinc finger domain protein 2B) down-regulates the activity of H3-5 by binding; target modified by acetylation:Lys15.
  Evidence (PMID 31999386; Homo sapiens): The BAZ2B bromodomain has been shown to bind to acetylated H3K14 (H3K14ac), whose presence at promoter regions is generally associated with gene activation. This suggests a potential role for BAZ2B in transcriptional activation.
- Sin3B_complex (complex: SIN3B, HDAC1, PHF12, MORF4L1) down-regulates the activity of H3-5 by binding.
  Evidence (PMID 21041484; Homo sapiens, HEK-293 cell): We report here the identification of a mammalian complex containing the corepressor Sin3B, the histone deacetylase HDAC1, Mrg15, and the PHD finger-containing Pf1 and show that this complex plays important roles in regulation of transcription. Sin3B, Pf1, Mrg15, and HDAC1 associate within a stable complex that binds H3K4me3/H3K36me3-enriched nucleosomes. We identify mammalian Pf1, a PHD finger protein, as a homologue of Rco1, and show that all four components, Sin3B, HDAC1, Mrg15, and Pf1, can form a stable complex, which is recruited downstream of the transcriptional start site through complex interactions with histones. these results indicate that the Pf1/Sin3B-containing complex is recruited at discrete sites within actively transcribed loci, likely through its interaction with H3K4me3/H3K36me3-enriched chromatin.